Beta-1,4-galactosyltransferase 1 (gene B4GALT1, UniProt P15291, HMDBP00377, locus 9p13); also called Beta-1,4-GalTase 1, Beta-N-acetylglucosaminyl-glycolipid beta-1,4-galactosyltransferase, Beta-N-acetylglucosaminylglycopeptide beta-1,4-galactosyltransferase, Beta4Gal-T1, Lactose synthase A protein, N-acetyllactosamine synthase, Nal synthase, Processed beta-1,4-galactosyltransferase 1, UDP-Gal:beta-GlcNAc beta-1,4-galactosyltransferase 1, UDP-galactose:beta-N-acetylglucosamine beta-1,4-galactosyltransferase 1, b4Gal-T1

Organism: Homo sapiens
EC: 2.4.1.-, 2.4.1.38, 2.4.1.22, 2.4.1.90, 2.4.1.275
Location: Processed beta-1; 4-galactosyltransferase 1:Secreted
General function: Involved in transferase activity, transferring glycosyl groups
Specific function: The Golgi complex form catalyzes the production of lactose in the lactating mammary gland and could also be responsible for the synthesis of complex-type N-linked oligosaccharides in many glycoproteins as well as the carbohydrate moieties of glycolipids. The cell surface form functions as a recognition molecule during a variety of cell to cell and cell to matrix interactions, as those occurring during development and egg fertilization, by binding to specific oligosaccharide ligands on opposing cells or in the extracellular matrix.
Domains: Galactosyl_T_2 (PF02709)

Reactions
reaction R00503 (experimental data)
Uridine diphosphategalactose + N-acetyl-beta-D-glucosaminylglycopeptide = Uridine 5'-diphosphate + beta-D-galactosyl-(1->4)-N-acetyl-beta-D-glucosaminylglycopeptide (experimental data)
UDP-D-galactose + Lc3Cer = UDP+Paragloboside (experimental data; R05977)
UDP-D-galactose+ = UDP+ (experimental data; R05989)
UDP-D-galactose + nLc5Cer = UDP+nLc6Cer (experimental data; R06033)
UDP-D-galactose+ = UDP+ (experimental data; R07617)
UDP-D-galactose+ = UDP+ (experimental data; R09299)

Associated metabolites
Alpha-Lactose; Uridine diphosphategalactose; Manganese; N-Acetyllactosamine; N-Acetyl-D-glucosamine (PMID 15736931, 16157350, 17370997, 17203585, 15449940); D-Glucose; Uridine 5'-diphosphate; Uridine 5'-monophosphate (PMID 17139284, 17016423, 10592235); beta-Lactose

Pathways
Congenital disorder of glycosylation CDG-IId (SMP00579); Galactose Metabolism (SMP00043); Galactose metabolism (map00052); Galactosemia (SMP00182); GLUT-1 deficiency syndrome (SMP00580); Glycosaminoglycan biosynthesis - keratan sulfate (map00533); Glycosphingolipid biosynthesis - lacto and neolacto series (map00601); Lactose Synthesis (SMP00444); N-Glycan biosynthesis (map00510); Other types of O-glycan biosynthesis (map00514); protein glycosylation

Gene Ontology
Biological process: cell adhesion; post-translational protein modification; protein N-linked glycosylation via asparagine; negative regulation of cell proliferation; binding of sperm to zona pellucida; oligosaccharide biosynthetic process; keratan sulfate biosynthetic process; acute inflammatory response; angiogenesis involved in wound healing; branching morphogenesis of a tube; development of secondary sexual characteristics; epithelial cell development; extracellular matrix organization; galactose metabolic process; lactose biosynthetic process; leukocyte migration; mammary gland development; Notch signaling pathway; penetration of zona pellucida; positive regulation of apoptotic process involved in mammary gland involution; positive regulation of epithelial cell proliferation involved in wound healing; regulation of acrosome reaction; regulation of cellular component movement
Cellular component: integral to membrane; Golgi membrane; extracellular region; external side of plasma membrane; basolateral plasma membrane; brush border membrane; Golgi cisterna membrane; desmosome; glycocalyx; Golgi trans cisterna
Function: catalytic activity; transferase activity; transferase activity, transferring glycosyl groups
Molecular function: metal ion binding; protein homodimerization activity; alpha-tubulin binding; beta-N-acetylglucosaminylglycopeptide beta-1,4-galactosyltransferase activity; lactose synthase activity; N-acetyllactosamine synthase activity
Process: metabolic process; primary metabolic process; carbohydrate metabolic process

References
PMID 14702039, PMID 15164053, PMID 10580128, PMID 3144273, PMID 2124683, PMID 1903938, PMID 1384956, PMID 7579794, PMID 7540104, PMID 3094506, PMID 3091013, PMID 2120039, PMID 1714903, PMID 7744867